Pathway: dTTP biosynthesis
Organism: Pseudomonas aeruginosa (strain UCBPP-PA14)

Class: Pyrimidine metabolism

Member: Thymidylate synthase, gene thyA (PA14_04480), UniProt Q02U73, EC 2.1.1.45
  dUMP + (6R)-5,10-methylene-5,6,7,8-tetrahydrofolate = 7,8-dihydrofolate + dTMP [RHEA:12104]
  Location: Cytoplasm
  Function: Catalyzes the reductive methylation of 2'-deoxyuridine-5'-monophosphate (dUMP) to 2'-deoxythymidine-5'-monophosphate (dTMP) while utilizing 5,10-methylenetetrahydrofolate (mTHF) as the methyl donor and reductant in the reaction, yielding dihydrofolate (DHF) as a by-product. This enzymatic reaction provides an intracellular de novo source of dTMP, an essential precursor for DNA biosynthesis.
  Evidence for the pathway: by sequence model
